Pathway figure: Mitophagy Induced by Metal Nanoparticles for Cancer Treatment
Paper: Mitophagy Induced by Metal Nanoparticles for Cancer Treatment. Deepa Mundekkad, et al. Pharmaceutics. 2022 Nov;14(11):2275. PMC9699542, F4
Text mining of the figure suggests these Homo sapiens genes: PINK1, MTOR, HIF1A

Caption: Crosstalk between different signaling pathways in nanoparticle-induced mitophagy. The involvement of nanoparticles in the induction of mitophagy is regulated mainly by PINK1/Parkin pathway with the involvement of additional pathways such as PI3/Akt/mTOR, ERK/MAPK and HIF-1α. (PI3K—phosphatidylinositol 3-kinase, Akt—protein kinase B, mTOR—mammalian target of rapamycin, ERK—extracellular signal-regulated kinase, MAPK—mitogen-activated protein kinase, HIF-1α—hypoxia-inducible factor 1 alpha, LC3—microtubule-associated protein 1A/1B-light chain 3).
